MNXR161168: Phospholipid: diacylglycerol acyltransferase (20:5(5Z,8Z,11Z,14Z,17Z)/20:5(5Z,8Z,11Z,14Z,17Z)/16:0)

Reaction: 1,2-Diacyl-sn-glycerol(20:5(5Z,8Z,11Z,14Z,17Z)/20:5(5Z,8Z,11Z,14Z,17Z)) + Phosphatidylcholine(18:1(9Z)/16:0) = 1-18:1(9Z)-2-lysophosphatidylcholine + Triacylglycerol (20:5(5Z,8Z,11Z,14Z,17Z)/20:5(5Z,8Z,11Z,14Z,17Z)/16:0)
Not balanced or not checked.

The same reaction in each source database:
- BiGG PLDAGAT_EPA_EPA_PALM_PC_5_c (Phospholipid: diacylglycerol acyltransferase (20:5(5Z,8Z,11Z,14Z,17Z)/20:5(5Z,8Z,11Z,14Z,17Z)/16:0)): 1-18:1(9Z)-2-lysophosphatidylcholine + Triacylglycerol (20:5(5Z,8Z,11Z,14Z,17Z)/20:5(5Z,8Z,11Z,14Z,17Z)/16:0) = 1,2-Diacyl-sn-glycerol(20:5(5Z,8Z,11Z,14Z,17Z)/20:5(5Z,8Z,11Z,14Z,17Z)) + Phosphatidylcholine(18:1(9Z)/16:0)
